Sgk3 (MGI:MGI:2182368)
Organism: Mus musculus
Type: Gene Ontology causal activity model

Annotated activities:
- Sgk3 acts causally upstream of or within negative regulation of extrinsic apoptotic signaling pathway in absence of ligand [PMID 11050396]
- Sgk3 has protein serine/threonine kinase activity [PMID 11050396]
Other statements:
- Sgk3 (located in cytoplasmic vesicle) [PMID 11050396]